Morbid obesity and spermatogenic failure
KEGG disease H02235
Category: Endocrine and metabolic disease

Morbid obesity and spermatogenic failure (MOSPGF) is an autosomal recessive morbid obesity syndrome. Mutations in CEP19, the gene encoding the ciliary protein, have been identified in patients.

Genes:
* CEP19 (centrosomal protein 19)

Classification:
* Human diseases in ICD-11 classification > 05 Endocrine, nutritional or metabolic diseases > Nutritional disorders > Overweight, obesity or specific nutrient excesses > Overweight or obesity > 5B81  Obesity

Cross-references:
* ICD-11: 5B81.Y
* MeSH: D009767
* OMIM: 615703

References:
* Shalata A et al. Morbid obesity resulting from inactivation of the ciliary protein CEP19 in humans and mice. Am J Hum Genet 93:1061-71 (2013) doi:10.1016/j.ajhg.2013.10.025
* Yildiz Bolukbasi E et al. Homozygous mutation in CEP19, a gene mutated in morbid obesity, in Bardet-Biedl syndrome with predominant postaxial polydactyly. J Med Genet 55:189-197 (2018) doi:10.1136/jmedgenet-2017-104758
